Organism: Drosophila melanogaster (Fruit fly)

Sub-pathway: L-serine from 3-phospho-D-glycerate
Step 2 of 3: Phosphoserine aminotransferase, gene Psat, UniProt Q9VAN0, EC 2.6.1.52
  O-phospho-L-serine + 2-oxoglutarate = 3-phosphooxypyruvate + L-glutamate [RHEA:14329]
  4-(phosphooxy)-L-threonine + 2-oxoglutarate = (R)-3-hydroxy-2-oxo-4-phosphooxybutanoate + L-glutamate [RHEA:16573]
  Cofactors: pyridoxal 5'-phosphate
Step 3 of 3: Phosphoserine phosphatase, gene aay, UniProt Q9VSY6, EC 3.1.3.3
  O-phospho-L-serine + H2O = L-serine + phosphate [RHEA:21208]
  O-phospho-D-serine + H2O = D-serine + phosphate [RHEA:24873]
  Cofactors: Mg(2+)

Pathway: L-serine biosynthesis (amino-acid biosynthesis) in Drosophila melanogaster (Fruit fly).
